Organism: Mus musculus
Source: PhosphoSitePlus regulatory sites

Modified sites with a known effect (3):
- K270 ubiquitylation: TLYGTYEkIVGDKVA | domain IIGP | function: protein degradation | PMID 35197566
- K275 ubiquitylation: YEKIVGDkVAVWKQR | domain IIGP | function: protein degradation | PMID 35197566
- K398 ubiquitylation: DTKNILEkILRDSIF | domain IIGP | function: protein degradation | PMID 35197566

Protein: Irgm1 (immunity-related GTPase family M member 1)
Protein type: EC 3.6.5.-; Endoplasmic reticulum; Hydrolase
UniProt: Q60766
